MNXR180689: enoyl-[acyl-carrier-protein] reductase (NADPH) ((11Z)-n-C18:1)

Reaction: cis-octadec-11-enoyl-[acyl-carrier protein] (MNXM499521) + NADP(+) (MNXM5) = Trans-3-cis-11-vacceoyl-[acyl-carrier protein] (MNXM5958) + NADPH (MNXM738702)
Not balanced or not checked.
Compounds:
- cis-octadec-11-enoyl-[acyl-carrier protein] (MNXM499521; seedM:cpd29680)
- NADP(+) (MNXM5; chebi:58349), C21H25N7O17P3, charge -3, SMILES NC(=O)C1=CC=C[N+]([C@@H]2O[C@H](COP(=O)([O-])OP(=O)([O-])OC[C@H]3O[C@@H](N4C=NC5=C4N=CN=C5N)[C@H](OP(=O)([O-])[O-])[C@@H]3O)[C@@H](O)[C@H]2O)=C1
- Trans-3-cis-11-vacceoyl-[acyl-carrier protein] (MNXM5958; biggM:t3c11vaceACP)
- NADPH (MNXM738702; chebi:57783), C21H26N7O17P3, charge -4, SMILES NC(=O)C1=CN([C@@H]2O[C@H](COP(=O)([O-])OP(=O)([O-])OC[C@H]3O[C@@H](N4C=NC5=C4N=CN=C5N)[C@H](OP(=O)([O-])[O-])[C@@H]3O)[C@@H](O)[C@H]2O)C=CC1

The same reaction in each source database:
- ModelSEED rxn34715 (enoyl-[acyl-carrier-protein] reductase (NADPH) ((11Z)-n-C18:1); R_EAR181y): NADPH + H+ + trans-3-cis-11-vacceoyl-[acyl-carrier protein] = NADP + cis-octadec-11-enoyl-[acyl-carrier protein]
